Potassium Dichromate
Danio rerio, Comparative Toxicogenomics Database, MeSH D011192

Interactions in context:
- [Potassium Dichromate results in increased abundance of Chromium] which results in increased expression of CYP27A1 mRNA (PMID 36727205)
- [Potassium Dichromate results in increased abundance of Chromium] which results in increased expression of CYP7A1 mRNA (PMID 36727205)

Effects on cell and tissue processes:
- [Potassium Dichromate results in increased abundance of Chromium] which affects bile acid metabolic process, in Embryo, Nonmammalian (PMID 36727205)
- [[Potassium Dichromate results in increased abundance of Chromium] which affects bile acid metabolic process] which results in decreased abundance of 7-ketolithocholic acid, in Embryo, Nonmammalian (PMID 36727205)
- [[Potassium Dichromate results in increased abundance of Chromium] which affects bile acid metabolic process] which results in decreased abundance of isoursodeoxycholic acid, in Embryo, Nonmammalian (PMID 36727205)
- [[Potassium Dichromate results in increased abundance of Chromium] which affects bile acid metabolic process] which results in increased abundance of 3,7,12-trihydroxycholestan-26-al, in Embryo, Nonmammalian (PMID 36727205)
- [[Potassium Dichromate results in increased abundance of Chromium] which affects bile acid metabolic process] which results in increased abundance of 3,7-dihydroxy-5-cholestenoic acid, in Embryo, Nonmammalian (PMID 36727205)
- [[Potassium Dichromate results in increased abundance of Chromium] which affects bile acid metabolic process] which results in increased abundance of 7 alpha,26-dihydroxy-4-cholesten-3-one, in Embryo, Nonmammalian (PMID 36727205)
- [[Potassium Dichromate results in increased abundance of Chromium] which affects bile acid metabolic process] which results in increased abundance of 7 alpha-hydroxy-3-oxo-4-cholestenoic acid, in Embryo, Nonmammalian (PMID 36727205)
- [[Potassium Dichromate results in increased abundance of Chromium] which affects bile acid metabolic process] which results in increased abundance of 7 alpha-hydroxy-4-cholesten-3-one, in Embryo, Nonmammalian (PMID 36727205)
- [[Potassium Dichromate results in increased abundance of Chromium] which affects bile acid metabolic process] which results in increased abundance of cholestenoic acid, in Embryo, Nonmammalian (PMID 36727205)
- [[Potassium Dichromate results in increased abundance of Chromium] which affects bile acid metabolic process] which results in increased abundance of Taurine, in Embryo, Nonmammalian (PMID 36727205)
- [[Potassium Dichromate results in increased abundance of Chromium] which affects bile acid metabolic process] which results in increased abundance of Taurocholic Acid, in Embryo, Nonmammalian (PMID 36727205)
- [[Potassium Dichromate results in increased abundance of Chromium] which affects bile acid metabolic process] which results in increased abundance of Taurodeoxycholic Acid, in Embryo, Nonmammalian (PMID 36727205)
- [Potassium Dichromate results in increased abundance of Chromium] which affects cholesterol metabolic process, in Embryo, Nonmammalian (PMID 36727205)
- [[Potassium Dichromate results in increased abundance of Chromium] which affects cholesterol metabolic process] which results in decreased abundance of Cholesterol, in Embryo, Nonmammalian (PMID 36727205)
- [[Potassium Dichromate results in increased abundance of Chromium] which affects lipid metabolic process] which results in decreased abundance of 15-deoxy-delta(12,14)-prostaglandin J2, in Embryo, Nonmammalian (PMID 36727205)
- [[Potassium Dichromate results in increased abundance of Chromium] which affects lipid metabolic process] which results in decreased abundance of 20-carboxyleukotriene B4, in Embryo, Nonmammalian (PMID 36727205)
- [[Potassium Dichromate results in increased abundance of Chromium] which affects lipid metabolic process] which results in decreased abundance of 5,12,20-trihydroxy-6,8,10,14-eicosatetraenoic acid, in Embryo, Nonmammalian (PMID 36727205)
- [[Potassium Dichromate results in increased abundance of Chromium] which affects lipid metabolic process] which results in decreased abundance of alpha-glycerophosphoric acid, in Embryo, Nonmammalian (PMID 36727205)
- [[Potassium Dichromate results in increased abundance of Chromium] which affects lipid metabolic process] which results in decreased abundance of Arachidonic Acid, in Embryo, Nonmammalian (PMID 36727205)
- [[Potassium Dichromate results in increased abundance of Chromium] which affects lipid metabolic process] which results in decreased abundance of Docosahexaenoic Acids, in Embryo, Nonmammalian (PMID 36727205)
- [[Potassium Dichromate results in increased abundance of Chromium] which affects lipid metabolic process] which results in decreased abundance of Eicosapentaenoic Acid, in Embryo, Nonmammalian (PMID 36727205)
- [[Potassium Dichromate results in increased abundance of Chromium] which affects lipid metabolic process] which results in decreased abundance of Leucovorin, in Embryo, Nonmammalian (PMID 36727205)
- [[Potassium Dichromate results in increased abundance of Chromium] which affects lipid metabolic process] which results in decreased abundance of Leukotriene A4, in Embryo, Nonmammalian (PMID 36727205)
- [[Potassium Dichromate results in increased abundance of Chromium] which affects lipid metabolic process] which results in decreased abundance of Palmitic Acid, in Embryo, Nonmammalian (PMID 36727205)
- [[Potassium Dichromate results in increased abundance of Chromium] which affects lipid metabolic process] which results in increased abundance of Acetylcholine, in Embryo, Nonmammalian (PMID 36727205)
- [[Potassium Dichromate results in increased abundance of Chromium] which affects lipid metabolic process] which results in increased abundance of Biliverdine, in Embryo, Nonmammalian (PMID 36727205)
- [[Potassium Dichromate results in increased abundance of Chromium] which affects lipid metabolic process] which results in increased abundance of cholesta-5,7,24-trien-3 beta-ol, in Embryo, Nonmammalian (PMID 36727205)
- [[Potassium Dichromate results in increased abundance of Chromium] which affects lipid metabolic process] which results in increased abundance of decanoic acid, in Embryo, Nonmammalian (PMID 36727205)
- [[Potassium Dichromate results in increased abundance of Chromium] which affects lipid metabolic process] which results in increased abundance of Ketoglutaric Acids, in Embryo, Nonmammalian (PMID 36727205)
- [[Potassium Dichromate results in increased abundance of Chromium] which affects lipid metabolic process] which results in increased abundance of Phosphorylcholine, in Embryo, Nonmammalian (PMID 36727205)
- [[Potassium Dichromate results in increased abundance of Chromium] which affects lipid metabolic process] which results in increased abundance of phosphorylethanolamine, in Embryo, Nonmammalian (PMID 36727205)
- [Potassium Dichromate results in increased abundance of Chromium] which affects locomotion involved in locomotory behavior, in Embryo, Nonmammalian (PMID 36727205)
- Potassium Dichromate results in increased positive regulation of leukocyte proliferation, in Neutrophils (PMID 29902668)
- [Potassium Dichromate results in increased abundance of Chromium] which affects purine nucleoside metabolic process, in Embryo, Nonmammalian (PMID 36727205)
- [[Potassium Dichromate results in increased abundance of Chromium] which affects purine nucleoside metabolic process] which results in decreased abundance of Adenosine, in Embryo, Nonmammalian (PMID 36727205)
- [[Potassium Dichromate results in increased abundance of Chromium] which affects purine nucleoside metabolic process] which results in decreased abundance of Deoxyadenosines, in Embryo, Nonmammalian (PMID 36727205)
- [[Potassium Dichromate results in increased abundance of Chromium] which affects purine nucleoside metabolic process] which results in decreased abundance of deoxyinosine, in Embryo, Nonmammalian (PMID 36727205)
- [[Potassium Dichromate results in increased abundance of Chromium] which affects purine nucleoside metabolic process] which results in increased abundance of Inosine, in Embryo, Nonmammalian (PMID 36727205)
- [Potassium Dichromate results in increased abundance of Chromium] which affects purine nucleotide metabolic process, in Embryo, Nonmammalian (PMID 36727205)
- [[Potassium Dichromate results in increased abundance of Chromium] which affects purine nucleotide metabolic process] which results in decreased abundance of 2'-deoxy-5'-adenosine monophosphate, in Embryo, Nonmammalian (PMID 36727205)
- [[Potassium Dichromate results in increased abundance of Chromium] which affects purine nucleotide metabolic process] which results in increased abundance of Adenosine Monophosphate, in Embryo, Nonmammalian (PMID 36727205)
- [[Potassium Dichromate results in increased abundance of Chromium] which affects purine nucleotide metabolic process] which results in increased abundance of Guanosine Monophosphate, in Embryo, Nonmammalian (PMID 36727205)
- [[Potassium Dichromate results in increased abundance of Chromium] which affects purine nucleotide metabolic process] which results in increased abundance of Guanosine Triphosphate, in Embryo, Nonmammalian (PMID 36727205)
- [[Potassium Dichromate results in increased abundance of Chromium] which affects purine nucleotide metabolic process] which results in increased abundance of NADP, in Embryo, Nonmammalian (PMID 36727205)
- [Potassium Dichromate results in increased abundance of Chromium] which affects xanthine metabolic process, in Embryo, Nonmammalian (PMID 36727205)
- [[Potassium Dichromate results in increased abundance of Chromium] which affects xanthine metabolic process] which results in decreased abundance of xanthosine, in Embryo, Nonmammalian (PMID 36727205)
